Biosynthetic Pathway of Camalexin and Related Metabolites.Enzymes are marked in red, detected compounds are labeled in blue, and biosynthetic intermediates in black
The Formation of a Camalexin Biosynthetic Metabolon. Stefanie Mucha, et al. Plant Cell. 2019 Nov;31(11):2697-2710. PMC6881122, F1

Biosynthetic Pathway of Camalexin and Related Metabolites.Enzymes are marked in red, detected compounds are labeled in blue, and biosynthetic intermediates in black. ICOOH, indole-3-carboxylic acid; IMG, indole-3-methylglucosinolate.
